# IL5
Organism: Homo sapiens
Protein name: Interleukin-5

Receptors in cell-cell communication lists:
IL5RA (Interleukin-5 receptor subunit alpha): listed by Baccin 2019 (via LIANA), CellCall (via LIANA), CellTalkDB, ConnectomeDB2025, Guide to Pharmacology (via LIANA), Kirouac 2010 (via LIANA), LRdb, NicheNet v1, NicheNet v2, OmniPath ligrecextra, Pavlicev 2017, Qiao 2014, Ramilowski 2015, connectomeDB2020, iTALK; secreted ligand; literature supported; stimulation; cytokine; PMID 11748263, 1732409, 7721873, 10880230, 10823900, 22153509, 22528658, 1833065, 8567620, 7957082, 1495999, 23331499
CSF2RB (Cytokine receptor common subunit beta): listed by Baccin 2019 (via LIANA), CellCall (via LIANA), CellTalkDB, ConnectomeDB2025, Guide to Pharmacology (via LIANA), LRdb, NicheNet v1, NicheNet v2, OmniPath ligrecextra, Pavlicev 2017, Qiao 2014, Ramilowski 2015, connectomeDB2020, iTALK; secreted ligand; literature supported; stimulation; cytokine; PMID 11748263, 7957082, 1495999, 1833065
CSF2RB+IL5RA: listed by CellChatDB (via LIANA), CellPhoneDB (via LIANA), CellPhoneDB v5, Cellinker (via LIANA), ICELLNET (via LIANA), ICELLNET v2, LIANA consensus, OmniPath ligrecextra; Signaling by Interleukin; ligand-receptor; Cytokine: type 1; PMID 1833065, 10880230, 7721873, 1732409, 11748263
CSF2RA (Granulocyte-macrophage colony-stimulating factor receptor subunit alpha): listed by CellCall (via LIANA), Cellinker (via LIANA), LIANA consensus, NicheNet v1; predicted
IL3RA (Interleukin-3 receptor subunit alpha): listed by NicheNet v1; predicted
IL5RA+CSF2RB: listed by CellChatDB v2; IL4 signalling; secreted signaling; KEGG: hsa04060
PIK3CB (Phosphatidylinositol 4,5-bisphosphate 3-kinase catalytic subunit beta isoform): listed by NicheNet v1; predicted
PTPN6 (Tyrosine-protein phosphatase non-receptor type 6): listed by NicheNet v1; predicted